Organism: Arabidopsis thaliana
Source: PlantGSEA

Genes (22):
AT3G54580, AT1G14960, ROC1, IMD1, MLP328, IGMT1, AT4G12545, TIP2;2, AT5G26260, AT5G04750, AT5G19510, PIP1C, AT4G22212, TUA4, GAMMA-TIP, AT5G23710, AGP14, MLP34, AT1G09690, TUA6, AT4G12520, AIR1

Gene set: EKMAN_SAGE-TAG_TNT_DN
Repressed by SAGE tags at least 14-fold by exposure to TNT (Table 4 PubmedID:14551330)
Collection: Literature
